Reaction: Ethanol + Acetyl-CoA <-> Coenzyme A + Acetic ester (SABIO-RK)

Wickerhamomyces anomalus: ethanol O-acetyltransferase (EC 2.3.1.268), EAT1 (A0A1E3P8S6). Source: Ethyl acetate production by the elusive alcohol acetyltransferase from yeast (PMID 28356220).
  Acetyl-CoA + Ethanol => Acetic ester + Coenzyme A; rate law Michaelis-Menten; recombinant; 30 °C; concentration(unknown compound) 0.164 mg/ml, concentration(Acetyl-CoA) 0.001 M, Km(Ethanol) 0.00312 ± 0.00063 M, concentration(Ethanol) 0.001 to 0.08 M